Pathway figure: JAK-STAT pathway mutations and variants in human disease
Paper: JAK-STAT signaling in human disease: from genetic syndromes to clinical inhibition. Yiming Luo, et al. J Allergy Clin Immunol. ;148(4):911-925. PMC8514054, F1
Possible Homo sapiens genes, matched automatically to the figure's text: TYK2, JAK1, JAK2, STAT6, JAK3, TPO, EPO, STAT5B, STAT5A, STAT4, STAT3, STAT2, STAT1
Possible Mus musculus genes, matched automatically to the figure's text: Tyk2, Jak1, Jak2, Stat6, Jak3, Tpo, Epo, Stat5b, Stat5a, Stat4, Stat3, Ifna, Stat2, Ty, cy, Stat1

Caption: Type I/II cytokiens are further classified into 7 groups based on their shared receptor subunits: γc, hormone-like, βc, dimeric, gp130, interferons, and IL-10 family cytokines. IL-13 uses a “private” receptor system but is often grouped with the γc cytokines because it shares the IL-4 receptor alpha subunit (IL4-Rα). Activating mutations (red) are reported in human JAK1, JAK2, JAK3, and TYK2, whereas inactivating mutations (blue) are reported in JAK1, TYK2, and JAK3. Amongst the STAT genes, activating mutations or variants are reported in STAT1, STAT2, STAT3, STAT4, STAT5B, and STAT6; inactivating mutations are reported in STAT1, STAT2, STAT3, STAT4, and STAT5B.
